Pathway figure: Intracellular signaling pathways arising from B common (Bc) receptor activation
Paper: Role of the β Common (βc) Family of Cytokines in Health and Disease. Timothy R. Hercus, et al. Cold Spring Harb Perspect Biol. 2018 Jun;10(6):a028514. PMC5983187, F4
Candidate Homo sapiens genes, from OCR of the figure and alias matching: JAK1, LYN, JAK2, AK2

Caption: Intracellular signaling pathways arising from β common (βc) receptor activation. Schematic of key protein interactions following activation of the βc cytokine receptor family. Low concentrations of cytokine promote the activation of phosphoinositide 3-kinase (PI3K) and subsequent phosphorylation of βc on Ser585 (yellow circle) resulting in the recruitment of 14-3-3 and promoting cell survival. High concentrations of cytokine result in Janus kinase (JAK) 1 and JAK2 transphosphorylation and subsequent phosphorylation of βc at eight intracellular tyrosine residues (yellow circles), activating signal transducers and activators of transcription 5 (STAT5) signaling. Cytokine binding activates the tyrosine kinase, Lyn, which interacts with either βc or the α subunit. Phosphorylation of βc on Tyr577 is mutually exclusive with Ser585 phosphorylation and leads to the recruitment of Shc and the loss of 14-3-3 binding, while promoting cell survival and proliferation. SHP2 has been shown to interact with Tyr612 to promote activation of the mitogen-activated protein kinase (MAPK) signaling pathway.
